MRP7 (SGD:S000004950)
Organism: Saccharomyces cerevisiae S288C
Type: Gene Ontology causal activity model

Annotated activities:
- MRP7 has structural constituent of ribosome [direct assay: PMID 12392552]
Other statements:
- MRP7 (located in mitochondrion) [high throughput direct assay: PMID 24769239]
- MRP7 (part of mitochondrial large ribosomal subunit) [direct assay: PMID 12392552]